TyrR regulon
Haemophilus influenzae Rd KW20, RegPrecise 3

Biological process: Aromatic amino acid metabolism
Effector: Tyrosine; Phenylalanine
Regulator family: TyrR
Regulator locus tag: HI0410
Regulog: TyrR - Pasteurellales
Regulator type: Transcription factor
Regulation mode: activator (repressor)
Size: 2 genes in 2 operons
Method: comparative genomics reconstruction; positions are relative to the first gene's start codon

Regulated operons:
- tyrA. Sites: TTGTAATTAATTTTTTACAA at -43 (score 5.8); ATGTAAGATAAAAATTACAG at -20 (score 4.8). Genes: tyrA (HI1290): Chorismate mutase I (EC 5.4.99.5) / Cyclohexadienyl dehydrogenase (EC 1.3.1.12)(EC 1.3.1.43).
- tyrR. Site: ATGTAAAATAATATTTACAC at -74 (score 5.6). Genes: tyrR (HI0410): Transcriptional regulator of aromatic amino acid biosynthesis.
